A human gene variant entry

## Variations
  mutations; OmimVar: 609309

## Networks
  Mismatch repair (nt06503)

## Diseases
  Hereditary nonpolyposis colorectal cancer (H02565)
  Muir-Torre syndrome (H02566)

The variant described above: MSH2 mutation
KEGG variant 4436v1, Homo sapiens
Type: Loss of function
Gene: MSH2  DNA mismatch repair protein Msh2 isoform 1

## References
  Huang RL et al. Multiple epithelial and nonepithelial tumors in hereditary nonpolyposis colorectal cancer: characterization of germline and somatic mutations of the MSH2 gene and heterogeneity of replication error phenotypes. Cancer Genet Cytogenet 153:108-14 (2004) doi:10.1016/j.cancergencyto.2004.01.003
